Organism: Bacillus subtilis 168
Source: SubtiWiki

Genes in order:
1. ntdA (BSU_10550): pyridoxal phosphate-dependent
2. ntdB (BSU_10540): kanosamine-6-phosphate phosphatase
3. ntdC (BSU_10530): NAD-dependent glucose-6-phosphate dehydrogenase
4. glcP (BSU_10520): probable glucose/mannose:H+ symporter

Activated by: ntdR
Sigma factor: sigA

Operon: ntdA to glcP operon
